s100a10a (ZFIN:ZDB-GENE-041010-35)
GO-CAM causal activity model. Organism: Danio rerio.

Other statements:
- s100a10a (located in cytoplasm) [PMID 25139857]
- s100a10a (located in nucleus) [PMID 25139857]